Reaction catalysed:
- 3,5-diiodo-L-tyrosine + 2-oxoglutarate = 3-(3,5-diiodo-4-hydroxyphenyl)pyruvate + L-glutamate
Rhea reactions: 3,5-diiodo-L-tyrosine + 2-oxoglutarate = 3-(3,5-diiodo-4-hydroxyphenyl)pyruvate + L-glutamate (RHEA:19781)

This is EC 2.6.1.24, diiodotyrosine transaminase.
Other names: diiodotyrosine aminotransferase
Class: Transferases (EC 2.-.-.-) > Transferring nitrogenous groups (EC 2.6.-.-) > Transaminases (EC 2.6.1.-)
Comments:
- Also acts on 3,5-dichloro-, 3,5-dibromo- and 3-iodo-L-tyrosine, thyroxine and triiodothyronine.
- Formerly EC 2.6.1.25.
